superpathway of L-serine and glycine biosynthesis I

Organisms with evidence: Escherichia coli K-12 substr. MG1655, Glycine max, Homo sapiens
Source: MetaCyc

Steps:
1. 3-phospho-D-glycerate + NAD+ <=> H+ + 3-phosphooxypyruvate + NADH (EC 1.1.1.95; PGLYCDEHYDROG-RXN)
   enzyme: 3-phosphoglycerate dehydrogenase [Arabidopsis thaliana], encoded by PGDH (At1g17745); located in chloroplast
   enzyme: D-3-phosphoglycerate dehydrogenase [Escherichia coli], encoded by serA (b2913); inhibited by glycine (allosteric), L-serine (allosteric); located in cytosol
   enzyme: 3-phosphoglycerate dehydrogenase [Rattus norvegicus], encoded by Phgdh (O08651)
   enzyme: phosphoglycerate dehydrogenase [Trichomonas vaginalis], encoded by PGDH1 (A2DLU8)
   enzyme: D-3-phosphoglycerate dehydrogenase [Homo sapiens], encoded by PHGDH (O43175)
2. L-glutamate + 3-phosphooxypyruvate <=> O-phospho-L-serine + 2-oxoglutarate (EC 2.6.1.52; PSERTRANSAM-RXN)
   enzyme: phosphoserine transaminase [Trichomonas vaginalis], encoded by PSAT1 (A2FXW5); cofactors: pyridoxal 5'-phosphate
   enzyme: phosphoserine aminotransferase, gene not recorded (protein phosphoserine aminotransferase 1)
   enzyme: phosphoserine aminotransferase [Methanocaldococcus jannaschii], encoded by serC (MJ0959); cofactors: pyridoxal 5'-phosphate
   enzyme: phosphoserine aminotransferase [Arabidopsis thaliana], encoded by PSAT (At4g35630); located in chloroplast
   enzyme: phosphoserine aminotransferase [Methanosarcina acetivorans], encoded by serC (MA_2304)
   enzyme: phosphoserine aminotransferase [Homo sapiens], encoded by PSAT1 (Q9Y617)
   enzyme: 3-phosphoserine aminotransferase [Escherichia coli], encoded by serC (b0907); cofactors: pyridoxal 5'-phosphate; located in cytosol
   enzyme: phosphoserine transaminase [Rattus norvegicus], encoded by Psat1
3. O-phospho-L-serine + H2O => L-serine + phosphate (EC 3.1.3.3; RXN0-5114)
   enzyme: 3-phospho-L-serine phosphatase [Escherichia coli], encoded by phoA (b0383); located in periplasm (sensu Gram-negative Bacteria)
   enzyme: 3-phosphoserine phosphatase [Arabidopsis thaliana], encoded by PSP (At1g18640); inhibited by L-serine; located in chloroplast
   enzyme: 3-phosphoserine phosphatase [Escherichia coli], encoded by aphA (b4055); located in periplasm (sensu Gram-negative Bacteria)
   enzyme: phosphoserine phosphatase [Escherichia coli], encoded by serB (b4388); cofactors: Mg2+; inhibited by fluoride, L-serine; located in cytosol
   enzyme: L-3-phosphoserine phosphatase [Homo sapiens], encoded by PSPH (P78330)
4. L-serine + a tetrahydrofolate <=> glycine + a 5,10-methylenetetrahydrofolate + H2O (EC 2.1.2.1; GLYOHMETRANS-RXN)
   enzyme: serine hydroxymethyltransferase [Arabidopsis thaliana], encoded by SHM1 (At4g37930)
   enzyme: serine hydroxymethyltransferase [Saccharomyces cerevisiae], encoded by SHM2 (YLR058C), SHM1 (YBR263W)
   enzyme: 5,10-methylenetetrahydrofolate:glycine hydroxymethyltransferase, gene not recorded (protein serine hydroxymethyltransferase)
   enzyme: serine hydroxymethyltransferase, gene not recorded (protein serine hydroxymethyltransferase subunit); cofactors: a tetrahydrofolate; inhibited by glyoxylate, pyridoxal 5'-phosphate, Na+, K+, Ca2+
   enzyme: serine hydroxymethyltransferase [Homo sapiens], encoded by SHMT2 (P34897); located in mitochondrion
   enzyme: serine hydroxymethyltransferase [Mycoplasma pneumoniae], encoded by glyA (MPN_576); located in cytosol
   enzyme: serine hydroxymethyltransferase [Homo sapiens], encoded by SHMT1 (P34896); located in cytosol
   enzyme: serine hydroxymethyltransferase, gene not recorded
   enzyme: serine hydroxymethyltransferase [Hyphomicrobium methylovorum], encoded by glyA (P34895); cofactors: pyridoxal 5'-phosphate
   enzyme: 5,10-methylenetetrahydrofolate:glycine hydroxymethyltransferase [Escherichia coli], encoded by glyA (b2551); cofactors: pyridoxal 5'-phosphate; inhibited by methylmethanethiosulfonate, 5,5'-dithio-bis-2-nitrobenzoate, chloride (competitive), D-alanine; located in cytosol
   enzyme: serine hydroxymethyltransferase, gene not recorded; cofactors: pyridoxal 5'-phosphate; inhibited by pyridoxamine 5'-phosphate
   enzyme: serine hydroxymethyltransferase [Sinorhizobium meliloti], encoded by glyA1 (R01208); cofactors: pyridoxal 5'-phosphate
   enzyme: 5,10-methylenetetrahydrofolate:glycine hydroxymethyltransferase [Methylobacterium extorquens], encoded by glyA; located in cytosol

Genes (20): PGDH, serA, Phgdh, PGDH1, PHGDH, PSAT1, serC, PSAT, Psat1, phoA, PSP, aphA, serB, PSPH, SHM1, SHM2, SHMT2, glyA, SHMT1, glyA1

Identifier: SER-GLYSYN-PWY
Pathway class: Amino Acid Biosynthesis
Sub-pathways: L-serine biosynthesis I; glycine biosynthesis I
Expected taxonomic range: Eukaryota; Bacteria; Archaea
